Targeting USP7-MDM2/MDMX-p53 network for cancer therapy
Targeting USP7-Mediated Deubiquitination of MDM2/MDMX-p53 Pathway for Cancer Therapy: Are We There Yet?. Si-Min Qi, et al. Front Cell Dev Biol. 2020;8:233. PMC7142254, F3

Targeting USP7-MDM2/MDMX-p53 network for cancer therapy. Several small-molecule inhibitors have been developed to broadly inhibit the deubiquitinating activity of USP7 without direct binding (Strategy 1), via covalent binding (Strategy 2), or via non-covalent binding (Strategy 3), therefore inducing the degradation of MDM2 and MDMX and stabilizing and activating p53. These compounds have shown anticancer efficacy in vitro and in vivo. Directly inhibiting the bindings of USP7 to MDM2 (Strategy 4) and MDMX (Strategy 5) may be examined to develop more safe and effective inhibitors for cancer therapy.

Automatic matches of the figure's words to Homo sapiens gene names (unchecked): USP7, GNE, MDM2
